Pathway figure: Leptin Inhibits Glucose Intestinal Absorption via PKC, p38MAPK, PI3K and MEK/ERK
Paper: Leptin Inhibits Glucose Intestinal Absorption via PKC, p38MAPK, PI3K and MEK/ERK. Ola El-Zein, et al. PLoS One. 2013;8(12):e83360. PMC3858357, F5
Text mining of the figure suggests these Homo sapiens genes: PRRT2, PRKCA, PRKCB, PRKCD, PRKCE, PRKCG, PRKCH, PRKCI, PRKCQ, PRKCZ, PRKD3, PIK3CA, PIK3CB, PIK3CD, PIK3CG, PIK3R3, PIK3R4, PIK3R5, PIK3R6, PIK3R1, PIK3R2, AKT1, AKT2, AKT3, MAP2K7, MAP2K1, MAP2K2, EPHB2, MAPK1, MAPK3

Caption: (-): inhibitory effect; (+): stimulatory effect.
